1-Hydroxy-2-naphthaldehyde (cpd08279) in ModelSEED biochemistry

formula C11H8O2, charge 0, mass 172.0; SMILES O=Cc1ccc2ccccc2c1O; InChIKey OITQDWKMIPXGFL-UHFFFAOYSA-N

KEGG C11427

Formed in:
- H2O + cis-4-(1'-Hydroxynaphth-2'-yl)-2-oxobut-3-enoate <=> Pyruvate + 1-Hydroxy-2-naphthaldehyde (rxn03920, EC 4.1.2.-)
Consumed in:
- H2O + NAD + 1-Hydroxy-2-naphthaldehyde => NADH + 2 H+ + 1-Hydroxy-2-naphthoate (rxn03921, EC 1.2.1.-)